Reaction: O2 + 3-Phenethylcatechol <-> 2-Hydroxy-6-oxo-8-phenylocta-2,4-dienoate (SABIO-RK)
MetaNetX Reaction: MNXR172938

Escherichia coli: 3-carboxyethylcatechol 2,3-dioxygenase (EC 1.13.11.16).
  O2 + 3-Phenethylcatechol => 2-Hydroxy-6-oxo-8-phenylocta-2,4-dienoate; rate law Michaelis-Menten; pH 8, 20 °C; Km(3-Phenethylcatechol) 9.4e-05 M, concentration(3-Phenethylcatechol) 1.88e-05 to 0.00047 M